SynGO synapse annotation of Vap33
Organism: Drosophila melanogaster
Type: Gene Ontology causal activity model
Rationale: Fig4 shows immuno-EM against DVAP-33A in drosophila neuromuscular junction. The gold label can be found on the presynaptic plasma membrane (Fig4A-E) and large vesicles in the presynaptic terminal (Fig4F), the synaptic vesicles remain unstained (Fig4E). DVAP-33A has a transmembrane domain (Fig1C), hence it is likely it is an integral part of these membrane structures.. Experimental description: M&M:"Pre-embedding immunolabeling was performed on the heads of four Drosophila adults and more than six filleted third instar larvae."
Gene products: Vap33

Annotated activities:
1. activity of Vap33 [PMID 12160747]
   occurs in: presynaptic membrane (part of neuromuscular junction) [PMID 12160747]
2. activity of Vap33 [PMID 12160747]
   occurs in: presynaptic membrane (part of cholinergic synapse) [PMID 12160747]